SU 5402
Gallus gallus, Comparative Toxicogenomics Database, MeSH C105686

SU 5402 results in decreased expression of mRNA:
- CDX1, CDX4, PDX1 (PMID 16326079)

SU 5402 results in increased expression of mRNA:
- HHEX, PDX1 (PMID 16326079)

SU 5402 results in decreased activity of protein:
- FGF8 (PMID 12618132)

Effects on cell and tissue processes:
- SU 5402 affects vasculogenesis, in Embryo, Nonmammalian (PMID 28789864)
